A lipid-related gene of Drosophila melanogaster (LIPID MAPS Proteome Database).

EC Number: 2.3.1.39
Catalytic Activity: Malonyl-CoA + an [acyl-carrier-protein] = CoA + a malonyl-[acyl-carrier-protein].
Disruption Phenotype: Eggs have a thin shell. {ECO:0000269 PubMed:18245854}.
Function: Catalyzes the transfer of a malonyl moiety from malonyl- CoA to the free thiol group of the phosphopantetheine arm of the ACP protein. This suggests the existence of the biosynthesis of fatty acids in mitochondrias (By similarity). {ECO:0000250}.
Pathway: Lipid metabolism; fatty acid biosynthesis.
Similarity: Belongs to the type II malonyltransferase family. {ECO:0000305}.
Subcellular Location: Mitochondrion {ECO:0000305}.
KEGG pathways: Fatty acid biosynthesis; Fatty acid metabolism; Metabolic pathways
GO function: [acyl-carrier-protein] S-malonyltransferase activity (ISS); transferase activity (ISS)
GO process: fatty acid biosynthetic process (ISS); metabolic process (ISS)
GO component: mitochondrion (ISS)
Domains: Acyl transferase; Acyl transferase domain; Acyl transferase/acyl hydrolase/lysophospholipase; Malonyl-CoA ACP transacylase, ACP-binding

The entry described above is beg, bad egg (Drosophila melanogaster).